Regulon: TyrR regulon
Species: Aggregatibacter aphrophilus NJ8700
Database: RegPrecise 3
Biological process: Aromatic amino acid metabolism
Effector: Tyrosine; Phenylalanine
Regulator family: TyrR
Regulator locus tag: NT05HA_0604
Regulog: TyrR - Pasteurellales
Regulator type: Transcription factor
Regulation mode: activator (repressor)
Size: 2 genes in 2 operons
Method: comparative genomics reconstruction; positions are relative to the first gene's start codon

Regulated operons:
Operon tpl
  Site: ATTTAAATTAAATTTAACAA at -170 (score 4.5)
  tpl (NT05HA_0124): Tyrosine phenol-lyase (EC 4.1.99.2)
Operon tyrR
  Site: CTGTAAATAAAAGTTGCCAA at -83 (score 5.8)
  tyrR (NT05HA_0604): Transcriptional regulator of aromatic amino acid biosynthesis
